Afdn (MGI:MGI:1314653)
Organism: Mus musculus
Type: Gene Ontology causal activity model

Annotated activities:
- Afdn acts causally upstream of or within adherens junction maintenance [PMID 25100583]
- Afdn acts causally upstream of or within protein localization to cell junction (primary input Nectin1) [PMID 22512338]
- Afdn acts causally upstream of or within homeostasis of number of cells [PMID 25100583]
- Afdn acts causally upstream of or within neuroepithelial cell differentiation [PMID 25100583]
- Afdn acts causally upstream of or within regulation of oligodendrocyte progenitor proliferation [PMID 25100583]
- Afdn acts causally upstream of or within brain morphogenesis [PMID 25100583]
- Afdn acts causally upstream of or within radial glial cell differentiation [PMID 25100583]
- Afdn acts causally upstream of or within cerebral cortex development [PMID 25100583]
- Afdn acts causally upstream of or within telencephalon development [PMID 25100583]
- Afdn has protein binding; input Ssx2ip [PMID 12446711, PMID 22027834]
- Afdn has protein-macromolecule adaptor activity [PMID 31264358]
Other statements:
- Afdn (located in adherens junction (part of blastoderm cell; part of embryo)) [PMID 11731229]
- Afdn (located in adherens junction (part of ciliary epithelium)) [PMID 15728677]
- Afdn (located in adherens junction (part of compacted morula; part of blastoderm cell)) [PMID 11731229]
- Afdn (located in adherens junction (part of neurecto-epithelial cell)) [PMID 12203721]
- Afdn (located in adherens junction) [PMID 12515806]
- Afdn (located in apical junction complex) [PMID 22512338]
- Afdn (located in apical part of cell (part of eye)) [PMID 10704870]
- Afdn (located in cell junction) [PMID 15509704]
- Afdn (located in cell-cell junction (part of mammary gland epithelial cell)) [PMID 18604197]
- Afdn (located in cytoplasm) [PMID 15509704]
- Afdn (located in cytoplasm) [PMID 22027834]